MNXR164087: reaction in the MetaNetX namespace

Reaction: 5 D-galactofuranose + a galactofuranosemannan core (Aspergillus) = a galactomannan (Aspergillus) + 5 H2O
Mass and charge balanced.
Compounds:
- D-galactofuranose (MNXM507472; chebi:143624), C6H12O6, charge 0, SMILES OC[C@@H](O)[C@@H]1OC(O)[C@H](O)[C@H]1O
- a galactofuranosemannan core (Aspergillus) (MNXM743791; metacycM:Aspergilus-galactomannan-core), C48H80O41*2, charge 0, SMILES [*]OC[C@H]1O[C@@H](O[C@@H]2[C@H](O[C@@H]3[C@H](O[C@H]4[C@H](O)[C@H](O)[C@H](OC[C@H]5O[C@@H](O[C@@H]6[C@H](O[C@@H]7[C@H](O[C@H]8[C@H](O)[C@H](O)[C@H](O[*])O[C@@H]8CO)O[C@H](CO)[C@@H](O)[C@@H]7O)O[C@H](CO)[C@@H](O)[C@@H]6O)[C@@H](O)[C@@H](O)[C@@H]5O)O[C@@H]4CO)O[C@H](CO)[C@@H](O)[C@@H]3O)O[C@H](CO)[C@@H](O)[C@@H]2O)[C@@H](O)[C@@H](O)[C@@H]1O
- a galactomannan (Aspergillus) (MNXM743886; metacycM:Galactofuranosemannans), C78H130O66*2, charge 0, SMILES [*]OC[C@H]1O[C@@H](O[C@@H]2[C@H](O[C@@H]3[C@H](O[C@H]4[C@H](O)[C@H](O)[C@H](OC[C@H]5O[C@@H](O[C@@H]6[C@H](O[C@@H]7[C@H](O[C@H]8[C@H](O)[C@H](O)[C@H](O[*])O[C@@H]8CO)O[C@H](CO)[C@@H](O)[C@@H]7O)O[C@H](CO)[C@@H](O)[C@@H]6O)[C@@H](O[C@@H]6O[C@@H]([C@@H](CO)O[C@@H]7O[C@@H]([C@@H](CO)O[C@@H]8O[C@@H]([C@@H](CO)O[C@@H]9O[C@@H]([C@@H](CO)O[C@@H]%10O[C@@H]([C@H](O)CO)[C@H](O)[C@H]%10O)[C@H](O)[C@H]9O)[C@H](O)[C@H]8O)[C@H](O)[C@H]7O)[C@H](O)[C@H]6O)[C@@H](O)[C@@H]5O)O[C@@H]4CO)O[C@H](CO)[C@@H](O)[C@@H]3O)O[C@H](CO)[C@@H](O)[C@@H]2O)[C@@H](O)[C@@H](O)[C@@H]1O
- H2O (WATER; mnx:WATER), H2O, charge 0, SMILES [H]O[H]
EC numbers: 3.2.1.M10

The same reaction in each source database:
- MetaCyc RXN-18817: a galactomannan (Aspergillus) + 5 H2O => a galactofuranosemannan core (Aspergillus) + 5 D-galactofuranose
